NAD(+) biosynthesis in Pyrobaculum aerophilum (strain ATCC 51768 / DSM 7523 / JCM 9630 / CIP 104966 / NBRC 100827 / IM2)

Class: Cofactor biosynthesis

Sub-pathway: NAD(+) from deamido-NAD(+) (ammonia route)
Step 1 of 1: NH(3)-dependent NAD(+) synthetase, gene nadE (PAE1219), UniProt Q8ZXL4, EC 6.3.1.5
  deamido-NAD(+) + NH4(+) + ATP = AMP + diphosphate + NAD(+) + H(+) [RHEA:21188]
  Evidence for the pathway: by sequence model

Sub-pathway: NAD(+) from nicotinamide D-ribonucleotide
Step 1 of 1: Nicotinamide-nucleotide adenylyltransferase, gene PAE1438, UniProt Q8ZX62, EC 2.7.7.1
  beta-nicotinamide D-ribonucleotide + ATP + H(+) = diphosphate + NAD(+) [RHEA:21360]
  Location: Cytoplasm
  Evidence for the pathway: by sequence model

Sub-pathway: quinolinate from iminoaspartate
Step 1 of 1: Quinolinate synthase, gene nadA (PAE3115), UniProt Q8ZTS6, EC 2.5.1.72
  iminosuccinate + dihydroxyacetone phosphate => quinolinate + phosphate + 2 H2O + H(+) [RHEA:25888]
  Cofactors: [4Fe-4S] cluster
  Location: Cytoplasm
  Function: Catalyzes the condensation of iminoaspartate with dihydroxyacetone phosphate to form quinolinate.
  Evidence for the pathway: by sequence model
